Compound: Acromelic acid A
KEGG compound C19949

## Properties
- Formula: C13H14N2O7
- Exact mass: 310.0801
- Mol weight: 310.26

## Classification
- Natural toxins > Fungal toxins > Mushroom toxins > Others

## Cross-references
- CAS: 86630-09-3
- PubChem: 135626415
- ChEBI: 134690
